Left side:
- N-eicosanoyl-sphing-4-enine [N-icosanoylsphingosine] (inside): CHEBI:72962; formula C38H75NO3, charge 0; SMILES CCCCCCCCCCCCC/C=C/[C@@H](O)[C@H](CO)NC(=O)CCCCCCCCCCCCCCCCCCC
Right side:
- N-eicosanoyl-sphing-4-enine [N-icosanoylsphingosine] (outside): CHEBI:72962; formula C38H75NO3, charge 0; SMILES CCCCCCCCCCCCC/C=C/[C@@H](O)[C@H](CO)NC(=O)CCCCCCCCCCCCCCCCCCC
Reaction SMILES (left to right): CCCCCCCCCCCCC/C=C/[C@@H](O)[C@H](CO)NC(=O)CCCCCCCCCCCCCCCCCCC>>CCCCCCCCCCCCC/C=C/[C@@H](O)[C@H](CO)NC(=O)CCCCCCCCCCCCCCCCCCC
Status: approved, transport across a membrane, chemically balanced.

Enzymes curated in Swiss-Prot (5 proteins, 5 organisms):
- Homo sapiens (Human): CERT1, Ceramide transfer protein (Q9Y5P4; experimental; PMID:15596449, PMID:17392267)
- Bos taurus (Bovine): CERT1, Ceramide transfer protein (Q9GKI7; by similarity)
- Cricetulus griseus (Chinese hamster) (Cricetulus barabensis griseus): CERT1, Ceramide transfer protein (Q6VVX2; by similarity)
- Mus musculus (Mouse): Cert1, Ceramide transfer protein (Q9EQG9; by similarity)
- Pongo abelii (Sumatran orangutan) (Pongo pygmaeus abelii): CERT1, Ceramide transfer protein (Q5R6M6; by similarity)

Literature: PMID:15596449

These participants make up RHEA:85995: N-eicosanoyl-sphing-4-enine(in) = N-eicosanoyl-sphing-4-enine(out)
Specific form of: an N-acylsphing-4-enine(in) = an N-acylsphing-4-enine(out) (RHEA:76987)
